LAMB1 (Homo sapiens): relations recorded in Comparative Toxicogenomics Database
This database curates links between chemicals and genes. Its gene-to-gene pairs are inferred by rule, often only because both genes are linked to the same chemical, so the cited papers may not show a direct effect.

LAMB1 has its expression controlled by NOG [PMID 27188386]; TGFB1 [PMID 30165855]; TNF [PMID 30547786].
LAMB1 has its state changed by FLOT1 [PMID 22669515, 25895662]; FLOT2 [PMID 22669515, 25895662].
LAMB1 is affected by 17beta-estradiol [PMID 30165855]; 2,3,7,8-tetrachlorodibenzodioxine [PMID 18495758, 20106945, 21296121, 21632981, 33387578]; 4,4'-sulfonyldiphenol [PMID 25912373, 31945527, 34186270]; Arsenic [PMID 25304211]; Copper [PMID 30911355]; Cuprizon [PMID 34122009]; Dasatinib [PMID 20579391]; N(alpha)-methyl-L-tryptophan [PMID 31054353]; N-methyl-4-phenylpyridinium [PMID 12710931]; Nicotine [PMID 16949557]; Nor-9-carboxy-delta9-THC [PMID 30521419]; Resveratrol [PMID 23557933]; S-(1,2-dichlorovinyl)-L-cysteine [PMID 35811015]; Zinc deficiency [PMID 16979875]; acrolein [PMID 32699268]; all-trans-retinoic acid [PMID 16236135, 17138961, 21934132]; alpha-pinene [PMID 32699268]; atrazine [PMID 18585445]; bazedoxifene [PMID 19914376]; benzatropine [PMID 34122009]; benzo[a]pyrene [PMID 26314263]; bilirubin IXalpha [PMID 20196124]; bisphenol A [PMID 25594700, 29275510, 30951980, 31601247, 34186270, 37567409]; butanal [PMID 26079696]; caffeine [PMID 31195006].
LAMB1 is affected by carbamazepine [PMID 25979313]; chelator [PMID 30911355]; chloropicrin [PMID 26352163]; cisplatin [PMID 27392435]; cobalt dichloride [PMID 26314263]; cocaine [PMID 18000554]; cyclosporin A [PMID 20106945, 27989131]; deoxynivalenol [PMID 31863870]; dorsomorphin [PMID 27188386]; doxorubicin [PMID 29803840]; ethyl methanesulfonate [PMID 23649840]; fulvestrant [PMID 31601247]; hexadecanoic acid [PMID 30547786]; hydrogen peroxide [PMID 21179406]; ivermectin [PMID 32959892]; lipopolysaccharide [PMID 35811015]; methyl methanesulfonate [PMID 23649840]; methylmercury(1+) [PMID 26314263]; ochratoxin A [PMID 26314263]; oleic acid [PMID 30547786]; ozone [PMID 32699268]; paracetamol [PMID 21420995, 26690555, 29067470]; pesticide [PMID 28396702]; phenobarbital [PMID 19159669]; phenylmercury acetate [PMID 26272509, 27188386].
LAMB1 is affected by phorbol 13-acetate 12-myristate [PMID 16979875]; potassium chromate [PMID 22714537]; silicon dioxide [PMID 25895662]; sodium arsenite [PMID 10910055]; sodium dodecyl sulfate [PMID 31734321]; sunitinib [PMID 31533062]; tert-butyl hydroperoxide [PMID 15336504]; thapsigargin [PMID 22378314]; triclosan [PMID 30510588]; valproic acid [PMID 15901671, 24896083, 25979313, 29154799]; volatile organic compound [PMID 32699268]; zoledronic acid [PMID 24714768].